Curated chemical-gene interactions, Comparative Toxicogenomics Database
Organism: Homo sapiens

The compound results in increased expression of mRNA:
- AKT1, APAF1, BAX, CASP10, CDKN1A, DIABLO, FADD, FASLG, MTOR, PARP1, PIK3CB, RPS6KB1, TNFRSF10B, TNFRSF25, TP53, WEE1 (PMID 28689916)
- CYP1A1 (PMID 29584932)

The compound results in decreased activity of protein:
- UGT1A1, UGT1A10, UGT1A3, UGT1A6, UGT1A7, UGT1A9, UGT2B15, UGT2B7 (PMID 35063619)
- DIO1, DIO3 (PMID 30561685)
- ABCB11 (PMID 24014644)
- ABCC1 (PMID 15670588)
- PTPN1 (PMID 29175190)

The compound results in decreased expression of mRNA:
- BCL2, BCL2L1, BIRC2, BIRC3, BIRC5, CCNB1, CDC25C, CDK1, CHEK2, PRKAB1, PRKCE (PMID 28689916)
- AR (PMID 24726691)

The compound results in increased activity of protein:
- CASP3, CASP7 (PMID 24726691)
- ABCB1 (PMID 34217736)

The compound results in increased expression of protein:
- CYP1A1 (PMID 29584932)

The compound results in decreased expression of protein:
- PLAU (PMID 38093596)

The compound results in decreased phosphorylation of protein:
- STAT3 (PMID 38093596)

Interactions in context:
- the compound promotes the reaction [Quercetin results in increased activity of ABCB1 protein] (PMID 34217736)
- the compound inhibits the reaction [ABCB11 protein results in increased transport of Taurocholic Acid] (PMID 24014644)
- AHR gene mutant form inhibits the reaction [the compound results in increased expression of CYP1A1 mRNA] (PMID 29584932)
- AHR gene mutant form inhibits the reaction [the compound results in increased expression of UGT1A1 mRNA] (PMID 29584932)
- the compound affects the reaction [APP protein binds to APP protein] (PMID 18537544)
- the compound inhibits the reaction [[Lipopolysaccharides co-treated with IFNG protein] results in increased abundance of Nitric Oxide] (PMID 22698256)
- the compound inhibits the reaction [IYD protein results in increased metabolism of Monoiodotyrosine] (PMID 33352258)
- the compound inhibits the reaction [SLC16A1 protein results in increased uptake of Benzoic Acid] (PMID 17976262)
- UGT1A1 protein results in increased glucuronidation of the compound (PMID 14557274)
- UGT1A10 protein results in increased glucuronidation of the compound (PMID 14557274)
- UGT1A7 protein results in increased glucuronidation of the compound (PMID 14557274)
- UGT1A8 protein results in increased glucuronidation of the compound (PMID 14557274)
- UGT1A9 protein results in increased glucuronidation of the compound (PMID 14557274)

Effects on cell and tissue processes:
- the compound promotes the reaction [[kaempferol results in increased activity of ABCB1 protein] which results in increased ATP hydrolysis activity], in Mouth, Epidermis, Cell Line, Tumor (PMID 34217736)
- [the compound results in increased activity of ABCB1 protein] which results in increased ATP hydrolysis activity, in Mouth, Epidermis, Cell Line, Tumor (PMID 34217736)
- the compound results in decreased calcium-dependent phospholipase A2 activity, in Synovial Fluid (PMID 3218613)
- the compound inhibits the reaction [[Imipenem co-treated with SLC22A8 protein] results in increased cell death], in Kidney, Cell Line (PMID 18787798)
- the compound results in decreased cell population proliferation, in Prostate, Cell Line, Tumor (PMID 24726691)
- the compound results in increased negative regulation of cell migration, in Bone and Bones, Tibia, Cell Line, Tumor (PMID 38093596)
- STAT3 protein inhibits the reaction [the compound results in increased negative regulation of cell migration], in Bone and Bones, Tibia, Cell Line, Tumor (PMID 38093596)
- the compound results in increased positive regulation of apoptotic process, in HeLa Cells (PMID 28689916)
- [the compound results in increased reduction of Gold Compounds] which results in increased positive regulation of apoptotic process, in MCF-7 Cells (PMID 25446498)
- the compound results in decreased positive regulation of cell population proliferation, in HeLa Cells (PMID 28689916)
- the compound results in decreased positive regulation of G2/M transition of mitotic cell cycle, in HeLa Cells (PMID 28689916)
- the compound results in increased positive regulation of reactive oxygen species biosynthetic process, in HeLa Cells (PMID 28689916)
- the compound affects regulation of mitochondrial membrane potential, in Breast, Cell Line, Tumor (PMID 24125835)
- the compound analog affects regulation of mitochondrial membrane potential, in Breast, Cell Line, Tumor (PMID 24125835)

Compound: morin (MeSH C008548)
